Type: protein
Organism: Homo sapiens

Targets:
1. [this protein] down-regulates SNAI1 by relocalization. PMID 20940406
2. [this protein] down-regulates the activity of YAP1 by relocalization. PMID 27073720

Regulator: SFN
Identifier: P31947
Protein name: 14-3-3 protein sigma